# NCAM1
Organism: Gallus gallus
Protein name: Neural cell adhesion molecule 1

Ligands in cell-cell communication lists:
1. AGRN (Agrin): listed by ConnectomeDB2025; PMID 8807193
2. ARTN: listed by ConnectomeDB2025; inferred from the human pair; PMID 30853893
3. CNTN1 (Contactin-1): listed by ConnectomeDB2025; inferred from the human pair; PMID 12139915
4. CNTN2 (Contactin-2): listed by ConnectomeDB2025; inferred from the human pair; PMID 12139915
5. GDNF: listed by ConnectomeDB2025; inferred from the human pair; PMID 12837245
6. NCAM1 (Neural cell adhesion molecule 1): listed by ConnectomeDB2025; PMID 15118102, 16510522
7. NCAN: listed by ConnectomeDB2025; inferred from the human pair; PMID 29670169, 7513709
8. PRNP (Major prion protein homolog): listed by ConnectomeDB2025; inferred from the human pair; PMID 11743735
9. ROBO3: listed by ConnectomeDB2025; inferred from the human pair; PMID 16226035